taxifolin 8-monooxygenase
Rhea reaction RHEA:20385

Enzyme classification: EC 1.14.13.19, taxifolin 8-monooxygenase
Equation: (2R,3R)-dihydroquercetin + NADH + O2 + H(+) = (2R,3R)-2,3-dihydrogossypetin + NAD(+) + H2O
Participants:
- (2R,3R)-dihydroquercetin [(+)-taxifolin]: CHEBI:17948; formula C15H12O7, charge 0; SMILES O=C1c2c(O)cc(O)cc2O[C@H](c2ccc(O)c(O)c2)[C@H]1O
- NADH [NADH(2−)]: CHEBI:57945; formula C21H27N7O14P2, charge -2; SMILES NC(=O)C1=CN([C@@H]2O[C@H](COP(=O)([O-])OP(=O)([O-])OC[C@H]3O[C@@H](n4cnc5c(N)ncnc54)[C@H](O)[C@@H]3O)[C@@H](O)[C@H]2O)C=CC1
- O2 [dioxygen]: CHEBI:15379; formula O2, charge 0; SMILES O=O
- H(+) [hydron]: CHEBI:15378; formula H, charge 1; SMILES [H+]
- (2R,3R)-2,3-dihydrogossypetin [2,3-dihydrogossypetin]: CHEBI:16965; formula C15H12O8, charge 0; SMILES O=C1c2c(O)cc(O)c(O)c2O[C@H](c2ccc(O)c(O)c2)[C@H]1O
- NAD(+) [NAD(1−)]: CHEBI:57540; formula C21H26N7O14P2, charge -1; SMILES NC(=O)c1ccc[n+]([C@@H]2O[C@H](COP(=O)([O-])OP(=O)([O-])OC[C@H]3O[C@@H](n4cnc5c(N)ncnc54)[C@H](O)[C@@H]3O)[C@@H](O)[C@H]2O)c1
- H2O [water]: CHEBI:15377; formula H2O, charge 0; SMILES O
Reaction SMILES (left to right): O=C1C2=C(/C=C(O)\C=C/2O)O[C@H](C2=CC=C(O)C(O)=C2)[C@H]1O.NC(=O)C1=CN([C@@H]2O[C@H](COP(=O)([O-])OP(=O)([O-])OC[C@H]3O[C@@H](N4C=NC5=C4N=CN=C5N)[C@H](O)[C@@H]3O)[C@@H](O)[C@H]2O)C=CC1.O=O.[H+]>>O=C1C2=C(O[C@H](C3=CC=C(O)C(O)=C3)[C@H]1O)C(O)=C(O)C=C2O.NC(=O)C1=CC=C[N+]([C@@H]2O[C@H](COP(=O)([O-])OP(=O)([O-])OC[C@H]3O[C@@H](N4C=NC5=C4N=CN=C5N)[C@H](O)[C@@H]3O)[C@@H](O)[C@H]2O)=C1.[H]O[H]
Status: approved, chemically balanced.
Cross-references: MetaCyc TAXIFOLIN-8-MONOOXYGENASE-RXN; KEGG R03638

Literature: PMID:4146277
